MNXR206550: reaction in the MetaNetX namespace

Reaction: H(+) + gamma-tocopherol + O2 + NADPH = 13'-hydroxy-gama-tocopherol + NADP(+) + H2O
Mass and charge balanced.
Compounds:
- H(+) (MNXM1; mnx:PROTON), H, charge 1, SMILES [H+]
- gamma-tocopherol (MNXM733034; chebi:18185), C28H48O2, charge 0, SMILES CC1=C(O)C=C2CC[C@@](C)(CCC[C@H](C)CCC[C@H](C)CCCC(C)C)OC2=C1C
- O2 (MNXM735438; chebi:15379), O2, charge 0, SMILES O=O
- NADPH (MNXM738702; chebi:57783), C21H26N7O17P3, charge -4, SMILES NC(=O)C1=CN([C@@H]2O[C@H](COP(=O)([O-])OP(=O)([O-])OC[C@H]3O[C@@H](N4C=NC5=C4N=CN=C5N)[C@H](OP(=O)([O-])[O-])[C@@H]3O)[C@@H](O)[C@H]2O)C=CC1
- 13'-hydroxy-gama-tocopherol (MNXM33319; biggM:CE5655), C28H48O3, charge 0, SMILES CC1=C(O)C=C2CC[C@@](C)(CCC[C@@H](C)CCC[C@@H](C)CCCC(C)CO)OC2=C1C
- NADP(+) (MNXM5; chebi:58349), C21H25N7O17P3, charge -3, SMILES NC(=O)C1=CC=C[N+]([C@@H]2O[C@H](COP(=O)([O-])OP(=O)([O-])OC[C@H]3O[C@@H](N4C=NC5=C4N=CN=C5N)[C@H](OP(=O)([O-])[O-])[C@@H]3O)[C@@H](O)[C@H]2O)=C1
- H2O (WATER; mnx:WATER), H2O, charge 0, SMILES [H]O[H]

The same reaction in each source database:
- VMH RE2382C: O2 + h + Nicotinamide adenine dinucleotide phosphate - reduced + gamma-tocopherol => Water + Nicotinamide adenine dinucleotide phosphate + 13-hydroxy-gama-tocopherol
- VMH RE2382R: O2 + h + Nicotinamide adenine dinucleotide phosphate - reduced + gamma-tocopherol => Water + Nicotinamide adenine dinucleotide phosphate + 13-hydroxy-gama-tocopherol
